Caption: Overview of metabolic potentials in Aigarchaeota. Genes related to glycolysis, galactose metabolism, roTCA cycle, the pentose phosphate pathway, the pyruvate metabolism, beta-oxidation of fatty acids, oxidative phosphorylation chain, protein biosynthesis-related pathway, membrane transporters, and ubiquitin system are shown. Green solid circles represent genes present in all six aigarchaeal genome bins. Green hollow circles represent genes occurring in one to five bins. Gray solid circles represent genes absent in all bins. For full names and copy numbers of the genes in number see Supplementary Data . roTCA reversed oxidative tricarboxylic acid cycle; ESCRT the endosomal sorting complexes required for transport, G6p glucose 6-phosphate, F6P fructose 6-phosphate; F1,6P2 fructose 1,6-bisphosphate, PEP phosphoenolpyruvate
Paper: Genomic inference of the metabolism and evolution of the archaeal phylum Aigarchaeota. Zheng-Shuang Hua, et al. Nat Commun. 2018;9:2832. PMC6053391, F2
Pathway figure: Overview of metabolic potentials in Aigarchaeota
